Signed pathway graph from BioCarta. Organism: Homo sapiens.

Ligand/GPCR/g-beta/g-gamma is a complex of Ligand, G-protein receptor/G-gamma/G-beta/G-alpha-S/GDP
Ligand/GPCR/g-beta/g-gamma activates or gives rise to (+) Ligand/GPCR(+)/g-beta/g-gamma
G-alpha-s/GTP is a complex of Ligand, G-protein receptor/G-gamma/G-beta/G-alpha-S/GDP
ADRBK1 activates or gives rise to (+) Ligand/GPCR(+)/g-beta/g-gamma
Ligand/GPCR(+)/Arrestin is a complex of ARRB1, Ligand/GPCR(+)/g-beta/g-gamma
g-gamma/g-beta is a complex of ARRB1, Ligand/GPCR(+)/g-beta/g-gamma
DNM1 activates or gives rise to (+) Ligand/GPCR(+)/Arrestin/RAF1/MEK1/MEK2/ERK1/ERK2(cy)
Ligand/GPCR(+)/Arrestin/RAF1/MEK1/MEK2/ERK1/ERK2 is a complex of MAPK1, MAPK3, MAP2K2, MAP2K1, RAF1, Ligand/GPCR(+)/Arrestin
Ligand/GPCR(+)/Arrestin/RAF1/MEK1/MEK2/ERK1/ERK2 activates or gives rise to (+) Ligand/GPCR(+)/Arrestin/RAF1/MEK1/MEK2/ERK1/ERK2(cy)

Genes (8): ARRB1, DNM1, GRK2, MAP2K1, MAP2K2, MAPK1, MAPK3, RAF1

Pathway: role of ß-arrestins in the activation and targeting of map kinases